MetaCyc pathway: β-caryophyllene biosynthesis

3 reactions in ModelSEED biochemistry, ordered through shared intermediates.

1. rxn12056 | (2E,6E)-farnesyl-diphosphate diphosphate-lyase (alpha-humulene-forming) | Farnesyldiphosphate => PPi + Humulene | EC 4.2.3.-, 4.2.3.104
2. rxn12182 | (2E,6E)-Farnesyl-diphosphate diphosphate-lyase (caryophyllene-forming) | Farnesyldiphosphate => PPi + Caryophyllene | EC 4.2.3.57
3. rxn24919 | RXN-8432.c | Farnesyldiphosphate => PPi + beta-Elemene | EC 4.2.3.-

Classes: Sesquiterpenoid Biosynthesis; Terpenoid Biosynthesis; Secondary Metabolite Biosynthesis